GMP biosynthesis via salvage pathway in Vibrio vulnificus (strain CMCP6)

Class: Purine metabolism

Sub-pathway: GMP from guanine
Step 1 of 1: Xanthine-guanine phosphoribosyltransferase, gene gpt (VV1_0329), UniProt Q8DF90, EC 2.4.2.-, 2.4.2.22
  guanine + 5-phospho-alpha-D-ribose 1-diphosphate => GMP + diphosphate [RHEA:25424]
  xanthine + 5-phospho-alpha-D-ribose 1-diphosphate => XMP + diphosphate [RHEA:10800]
  hypoxanthine + 5-phospho-alpha-D-ribose 1-diphosphate => IMP + diphosphate [RHEA:17973]
  Cofactors: Mg(2+)
  Location: Cell inner membrane; Peripheral membrane protein
  Evidence for the pathway: by sequence model
